ModelSEED biochemistry: transport reactions without an EC number (part 21 of 32)

5116 reactions.

PRPP [inside] <=> PRPP [outside]
  -, rxn32012; BiGG PRPPtm, U145; also called PRPP reversible transport; Transport of 5-phospho-alpha-D-ribose 1-diphosphate; obsolete duplicate of rxn09719, rxn32011
Dopamine [inside] <=> Dopamine [outside]
  -, rxn32014; BiGG DOPAtex; also called dopamine transport via diffusion; obsolete duplicate of rxn08363
ADP [inside] <=> ADP [outside]
  -, rxn32016; also called TRANS-RXNBWI-115468.ce; obsolete duplicate of rxn29320, rxn31159, rxn31177, rxn32017
ADP [inside] <=> ADP [outside]
  -, rxn32017; also called TRANS-RXNBWI-115468.ce; obsolete duplicate of rxn29320, rxn31159, rxn31177, rxn32016
Isocitrate [inside] <=> Isocitrate [outside]
  -, rxn32020; also called isocitrate transport, external; obsolete duplicate of rxn12803, rxn34296
Maltotetraose [inside] <=> Maltotetraose [outside]
  -, rxn32029; BiGG MALTTTRtexi; also called maltotetraoseMaltotriose transport via diffusion irreversible; obsolete duplicate of rxn08878, rxn28587, rxn32030
Maltotetraose [inside] <=> Maltotetraose [outside]
  -, rxn32030; BiGG MALTTTRtexi; also called maltotetraoseMaltotriose transport via diffusion irreversible; obsolete duplicate of rxn08878, rxn28587, rxn32029
Tryptamine [inside] <=> Tryptamine [outside]
  -, rxn32033
Sphingoid [inside] <=> Sphingoid [outside]
  -, rxn32034
Tryptamine [inside] <=> Tryptamine [outside]
  -, rxn32036; obsolete duplicate of rxn32033, rxn32039
Pyridoxine phosphate [inside] <=> Pyridoxine phosphate [outside]
  -, rxn32037
Zymosterol [inside] <=> Zymosterol [outside]
  -, rxn32038; BiGG AUS1_2, ZYMSTt; also called ATP-dependent permease AUS1; zymosterol reversible transport; obsolete duplicate of rxn09649, rxn32041
Tryptamine [inside] <=> Tryptamine [outside]
  -, rxn32039; obsolete duplicate of rxn32033, rxn32036
Zymosterol [inside] <=> Zymosterol [outside]
  -, rxn32041; BiGG AUS1_2, ZYMSTt; also called ATP-dependent permease AUS1; zymosterol reversible transport; obsolete duplicate of rxn09649, rxn32038
L-Asparagine [inside] <=> L-Asparagine [outside]
  -, rxn32042; BiGG ASNtex; also called Asparagine uptake; EX_asn_L_e; L-asparagine transport via diffusion; transport of l-asparagine (passive); obsolete duplicate of rxn05220, rxn08162, rxn32043
L-Asparagine [inside] <=> L-Asparagine [outside]
  -, rxn32043; BiGG ASNtex; also called Asparagine uptake; EX_asn_L_e; L-asparagine transport via diffusion; transport of l-asparagine (passive); obsolete duplicate of rxn05220, rxn08162, rxn32042
IAA-Leu [inside] <=> IAA-Leu [outside]
  -, rxn32046
IAA-Leu [inside] <=> IAA-Leu [outside]
  -, rxn32047; obsolete duplicate of rxn32046
Daidzein [inside] <=> Daidzein [outside]
  -, rxn32057
3-Dehydroteasterone [inside] <=> 3-Dehydroteasterone [outside]
  -, rxn32059
1-(9Z,12Z-octadecadienoyl)-2-hexadecanoyl-3-O-beta-D-galactosyl-sn-glycerol [inside] <=> 1-(9Z,12Z-octadecadienoyl)-2-hexadecanoyl-3-O-beta-D-galactosyl-sn-glycerol [outside]
  -, rxn32061
1-(9Z,12Z-octadecadienoyl)-2-hexadecanoyl-3-O-beta-D-galactosyl-sn-glycerol [inside] <=> 1-(9Z,12Z-octadecadienoyl)-2-hexadecanoyl-3-O-beta-D-galactosyl-sn-glycerol [outside]
  -, rxn32063; obsolete duplicate of rxn32061
H+ [outside] + SALC [inside] <=> H+ [inside] + SALC [outside]
  -, rxn32067
6-Deoxoteasterone [inside] <=> 6-Deoxoteasterone [outside]
  -, rxn32075
cis-2-Methylaconitate [inside] <=> cis-2-Methylaconitate [outside]
  -, rxn32077
N2-Succinyl-L-arginine [inside] <=> N2-Succinyl-L-arginine [outside]
  -, rxn32080
Hexanoyl-CoA [inside] <=> Hexanoyl-CoA [outside]
  -, rxn32081; also called R_IntracellularHexanoyl_CoA_transport; obsolete duplicate of rxn31605
tRNA-Glu [inside] <=> tRNA-Glu [outside]
  -, rxn32082
tRNA-Glu [inside] <=> tRNA-Glu [outside]
  -, rxn32083; obsolete duplicate of rxn32082
GDP-4-dehydro-D-rhamnose [inside] <=> GDP-4-dehydro-D-rhamnose [outside]
  -, rxn32085; obsolete duplicate of rxn29903, rxn38775
Coniferin [inside] <=> Coniferin [outside]
  -, rxn32087
Verbascose [inside] <=> Verbascose [outside]
  -, rxn32089; obsolete duplicate of rxn29425, rxn32092, rxn32094
Verbascose [inside] <=> Verbascose [outside]
  -, rxn32092; obsolete duplicate of rxn29425, rxn32089, rxn32094
Verbascose [inside] <=> Verbascose [outside]
  -, rxn32094; obsolete duplicate of rxn29425, rxn32089, rxn32092
Terephthalate [inside] <=> Terephthalate [outside]
  -, rxn32096
D-Xylulose5-phosphate [inside] <=> D-Xylulose5-phosphate [outside]
  -, rxn32097
D-Xylulose5-phosphate [inside] <=> D-Xylulose5-phosphate [outside]
  -, rxn32098; obsolete duplicate of rxn32097
Terephthalate [inside] <=> Terephthalate [outside]
  -, rxn32101; obsolete duplicate of rxn32096
Reducedferredoxin [inside] <=> Reducedferredoxin [outside]
  -, rxn32106
Reducedferredoxin [inside] <=> Reducedferredoxin [outside]
  -, rxn32109; obsolete duplicate of rxn32106, rxn34179, rxn34180
L-Fucose 1-phosphate [inside] <=> L-Fucose 1-phosphate [outside]
  -, rxn32115
L-Fucose 1-phosphate [inside] <=> L-Fucose 1-phosphate [outside]
  -, rxn32120; obsolete duplicate of rxn32115
L-erythro-4-Hydroxyglutamate [inside] <=> L-erythro-4-Hydroxyglutamate [outside]
  -, rxn32134; dG'0 0.0 +/- 1.3 kcal/mol (Group contribution)
Inositol 1,2,3,5,6-pentakisphosphate [inside] <=> Inositol 1,2,3,5,6-pentakisphosphate [outside]
  -, rxn32135
Selenide [inside] <=> Selenide [outside]
  -, rxn32137
Selenide [inside] <=> Selenide [outside]
  -, rxn32145; obsolete duplicate of rxn32137
indol [inside] <=> indol [outside]
  -, rxn32149; MetaCyc TRANS-RXN0-563; BiGG INDOLEtex; also called Indole transport via diffusion; indole diffusion; obsolete duplicate of rxn08751
Tretin M [inside] <=> Tretin M [outside]
  -, rxn32151
Tretin M [inside] <=> Tretin M [outside]
  -, rxn32156; obsolete duplicate of rxn32151
1D-myo-inositol (1,2,3,5,6) pentakisphosphate [inside] <=> 1D-myo-inositol (1,2,3,5,6) pentakisphosphate [outside]
  -, rxn32162
1D-myo-inositol (1,2,3,5,6) pentakisphosphate [inside] <=> 1D-myo-inositol (1,2,3,5,6) pentakisphosphate [outside]
  -, rxn32163; obsolete duplicate of rxn32162
Oxidized-Flavoproteins [inside] <=> Oxidized-Flavoproteins [outside]
  -, rxn32169
1-Alkenyl-2-acylglycerol [inside] <=> 1-Alkenyl-2-acylglycerol [outside]
  -, rxn32172
1-Alkenyl-2-acylglycerol [inside] <=> 1-Alkenyl-2-acylglycerol [outside]
  -, rxn32179; obsolete duplicate of rxn32172, rxn32180
1-Alkenyl-2-acylglycerol [inside] <=> 1-Alkenyl-2-acylglycerol [outside]
  -, rxn32180; obsolete duplicate of rxn32172, rxn32179
Cytochromes-C-Oxidized [inside] <=> Cytochromes-C-Oxidized [outside]
  -, rxn32182
Androstenedione [inside] <=> Androstenedione [outside]
  -, rxn32183
6-Deoxocathasterone [inside] <=> 6-Deoxocathasterone [outside]
  -, rxn32184
6-Deoxocathasterone [inside] <=> 6-Deoxocathasterone [outside]
  -, rxn32192; obsolete duplicate of rxn32184
Androstenedione [inside] <=> Androstenedione [outside]
  -, rxn32199; obsolete duplicate of rxn32183
CTP [inside] <=> CTP [outside]
  -, rxn32202; also called CTP transport via diffusion; obsolete duplicate of rxn29325, rxn34360
CoA [inside] <=> CoA [outside]
  -, rxn32206; BiGG COAt, COAtim, COAtn; also called CoA transporter; CoA transporter , irreversible; Coenzyme A transport; coenzyme A transport; obsolete duplicate of rxn10832, rxn13243, rxn13244, rxn31203, rxn32207, rxn32211
CoA [inside] <=> CoA [outside]
  -, rxn32207; BiGG COAt, COAtim, COAtn; also called CoA transporter; CoA transporter , irreversible; Coenzyme A transport; coenzyme A transport; obsolete duplicate of rxn10832, rxn13243, rxn13244, rxn31203, rxn32206, rxn32211
CoA [inside] <=> CoA [outside]
  -, rxn32211; BiGG COAt, COAtim, COAtn; also called CoA transporter; CoA transporter , irreversible; Coenzyme A transport; coenzyme A transport; obsolete duplicate of rxn10832, rxn13243, rxn13244, rxn31203, rxn32206, rxn32207
L-PHOSPHATIDATE [inside] <=> L-PHOSPHATIDATE [outside]
  -, rxn32214
L-PHOSPHATIDATE [inside] <=> L-PHOSPHATIDATE [outside]
  -, rxn32215; obsolete duplicate of rxn32214
Protein C-terminal S-farnesyl-L-cysteine [inside] <=> Protein C-terminal S-farnesyl-L-cysteine [outside]
  -, rxn32217
D-Cysteine [inside] <=> D-Cysteine [outside]
  -, rxn32223; BiGG CYSDtex; also called D-cysteine transport via diffusion; obsolete duplicate of rxn08283
Phosphate [outside] + alpha-D-Glucose 6-phosphate [inside] <=> Phosphate [inside] + alpha-D-Glucose 6-phosphate [outside]
  -, rxn32224
Citrulline [inside] <=> Citrulline [outside]
  -, rxn32225; MetaCyc TRANS-RXN-227; also called TRANS-RXN-227.cm; TRANS-RXN-228.cd; obsolete duplicate of rxn29082, rxn29083
UDP [inside] <=> UDP [outside]
  -, rxn32230; also called TRANS-RXNBWI-115437.ce; UDP transport via diffusion; udp intracellular transport; obsolete duplicate of rxn29340, rxn32236, rxn34416, rxn34537, rxn34547
UDPglucuronate [inside] <=> UDPglucuronate [outside]
  -, rxn32231; BiGG UDPGLCURtex; also called UDP-D-glucuronate transport via diffusion; obsolete duplicate of rxn09352, rxn29911, rxn32237, rxn38780
UDP [inside] <=> UDP [outside]
  -, rxn32236; also called TRANS-RXNBWI-115437.ce; UDP transport via diffusion; udp intracellular transport; obsolete duplicate of rxn29340, rxn32230, rxn34416, rxn34537, rxn34547
UDPglucuronate [inside] <=> UDPglucuronate [outside]
  -, rxn32237; BiGG UDPGLCURtex; also called UDP-D-glucuronate transport via diffusion; obsolete duplicate of rxn09352, rxn29911, rxn32231, rxn38780
1-(9Z-octadecenoyl)-2-(7Z,10Z-hexadecadienoyl)-3-O-beta-D-galactosyl-sn-glycerol [inside] <=> 1-(9Z-octadecenoyl)-2-(7Z,10Z-hexadecadienoyl)-3-O-beta-D-galactosyl-sn-glycerol [outside]
  -, rxn32240
1-(9Z-octadecenoyl)-2-(7Z,10Z-hexadecadienoyl)-3-O-beta-D-galactosyl-sn-glycerol [inside] <=> 1-(9Z-octadecenoyl)-2-(7Z,10Z-hexadecadienoyl)-3-O-beta-D-galactosyl-sn-glycerol [outside]
  -, rxn32241; obsolete duplicate of rxn32240
Ins(1,4,5)P3 [inside] <=> Ins(1,4,5)P3 [outside]
  -, rxn32245; BiGG MI145Ptn; also called 1D-myo-Inositol 1,4,5-trisphosphate transport via diffusion; obsolete duplicate of rxn13345
Phosphodimethylethanolamine [inside] <=> Phosphodimethylethanolamine [outside]
  -, rxn32250
Glycerol [inside] <=> Glycerol [outside]
  -, rxn32260; dG'0 0.0 +/- 1.3 kcal/mol (Group contribution); MetaCyc TRANS-RXN-131; BiGG FPS1, GLYCt, GLYCt5, GLYCtex, GLYCtpp; Rhea 29675, 29676, 29677, 29678; also called RXN0-1683; TRANS-RXNBWI-115506; glycerol transport; glycerol transport in/out via diffusion reversible; obsolete duplicate of rxn05581, rxn08654, rxn08658, rxn38745
beta-D-Glucose 6-phosphate [inside] <=> beta-D-Glucose 6-phosphate [outside]
  -, rxn32261; also called TRANS-RXNAVI-12503.ce; obsolete duplicate of rxn29246
Sedoheptulose 1,7-bisphosphate [inside] <=> Sedoheptulose 1,7-bisphosphate [outside]
  -, rxn32263
Sedoheptulose 1,7-bisphosphate [inside] <=> Sedoheptulose 1,7-bisphosphate [outside]
  -, rxn32264; obsolete duplicate of rxn32263
C11348 [outside] <=> (S)-1-Phenylethanol [inside]
  -, rxn32267; not balanced as written (CPDFORMERROR)
Canaline [inside] <=> Canaline [outside]
  -, rxn32269
Canaline [inside] <=> Canaline [outside]
  -, rxn32272; obsolete duplicate of rxn32269
C11348 [outside] <=> (S)-1-Phenylethanol [inside]
  -, rxn32273; not balanced as written (CPDFORMERROR); obsolete duplicate of rxn32267, rxn32276, rxn32277
1-18:3-2-16:0-digalactosyldiacylglycerol [inside] <=> 1-18:3-2-16:0-digalactosyldiacylglycerol [outside]
  -, rxn32274
1-18:3-2-16:0-digalactosyldiacylglycerol [inside] <=> 1-18:3-2-16:0-digalactosyldiacylglycerol [outside]
  -, rxn32275; obsolete duplicate of rxn32274
C11348 [outside] <=> (S)-1-Phenylethanol [inside]
  -, rxn32276; not balanced as written (CPDFORMERROR); obsolete duplicate of rxn32267, rxn32273, rxn32277
C11348 [outside] <=> (S)-1-Phenylethanol [inside]
  -, rxn32277; not balanced as written (CPDFORMERROR); obsolete duplicate of rxn32267, rxn32273, rxn32276
Sinapine [inside] <=> Sinapine [outside]
  -, rxn32281
Malonyl-CoA [inside] <=> Malonyl-CoA [outside]
  -, rxn32282
2-Acetamido-5-oxopentanoate [inside] <=> 2-Acetamido-5-oxopentanoate [outside]
  -, rxn32284
Malonyl-CoA [inside] <=> Malonyl-CoA [outside]
  -, rxn32285; obsolete duplicate of rxn32282, rxn32286, rxn32288
Malonyl-CoA [inside] <=> Malonyl-CoA [outside]
  -, rxn32286; obsolete duplicate of rxn32282, rxn32285, rxn32288
Malonyl-CoA [inside] <=> Malonyl-CoA [outside]
  -, rxn32288; obsolete duplicate of rxn32282, rxn32285, rxn32286
Lotaustralin [inside] <=> Lotaustralin [outside]
  -, rxn32296
quercetin 3, 7, 3', 4'-tetrasulfate [inside] <=> quercetin 3, 7, 3', 4'-tetrasulfate [outside]
  -, rxn32300
5-Hydroxyferulate [inside] <=> 5-Hydroxyferulate [outside]
  -, rxn32302
5-Hydroxyferulate [inside] <=> 5-Hydroxyferulate [outside]
  -, rxn32304; obsolete duplicate of rxn32302
N-Acetyl-D-glucosamine 6-phosphate [inside] <=> N-Acetyl-D-glucosamine 6-phosphate [outside]
  -, rxn32306
L-4-Hydroxyglutamatesemialdehyde [inside] <=> L-4-Hydroxyglutamatesemialdehyde [outside]
  -, rxn32313; dG'0 0.0 +/- 1.2 kcal/mol (Group contribution)
Farnesyldiphosphate [inside] <=> Farnesyldiphosphate [outside]
  -, rxn32316; BiGG FRDPtm; also called farnesyl diphosphate transport; farnesyl pyrophosphate transport; obsolete duplicate of rxn13290, rxn34371
S-Adenosylmethioninamine [inside] <=> S-Adenosylmethioninamine [outside]
  -, rxn32317; also called S-Adenosylmethioninamine transport via diffusion
GAR [inside] <=> GAR [outside]
  -, rxn32322
GAR [inside] <=> GAR [outside]
  -, rxn32323; obsolete duplicate of rxn32322
3-Oxopalmitoyl-CoA [inside] <=> 3-Oxopalmitoyl-CoA [outside]
  -, rxn32336; also called R_Intracellular_3_Oxopalmitoyl_CoA_transport; obsolete duplicate of rxn31574
Pyridoxol [outside] <=> Pyridoxol [inside]
  vitamin B6 transport (Plastid membrane), rxn32339; MetaCyc TRANS-RXN0-205; BiGG TPN1; Rhea 28470, 28471, 28472, 28473; also called TRANS-RXN0-205.cp; Vitamin B6 transporter TPN1; vitamin B6 transport; obsolete duplicate of rxn13097, rxn29112
2-trans-Hexadecenal [inside] <=> 2-trans-Hexadecenal [outside]
  -, rxn32340
2-Oxoglutaramate [inside] <=> 2-Oxoglutaramate [outside]
  -, rxn32346
dTDP-4-oxo-L-rhamnose [inside] <=> dTDP-4-oxo-L-rhamnose [outside]
  -, rxn32353; obsolete duplicate of rxn29901, rxn38773
3-Hydroxyisobutyryl-CoA [inside] <=> 3-Hydroxyisobutyryl-CoA [outside]
  -, rxn32354
3-Phosphoglycerate [inside] <=> 3-Phosphoglycerate [outside]
  -, rxn32356; dG'0 0.0 +/- 0.8 kcal/mol (Group contribution); also called 3-Phospho-D-glycerate transport; TPT; APE2 (ACCLIMATION OF PHOTOSYNTHESIS TO ENVIRONMENT); obsolete duplicate of rxn31169, rxn32363, rxn34184
2'-Hydroxydaidzein [inside] <=> 2'-Hydroxydaidzein [outside]
  -, rxn32359
Aniline [inside] <=> Aniline [outside]
  -, rxn32360
Aniline [inside] <=> Aniline [outside]
  -, rxn32362; obsolete duplicate of rxn32360
3-Phosphoglycerate [inside] <=> 3-Phosphoglycerate [outside]
  -, rxn32363; dG'0 0.0 +/- 0.8 kcal/mol (Group contribution); also called 3-Phospho-D-glycerate transport; TPT; APE2 (ACCLIMATION OF PHOTOSYNTHESIS TO ENVIRONMENT); obsolete duplicate of rxn31169, rxn32356, rxn34184
beta-Tocopherol [inside] <=> beta-Tocopherol [outside]
  -, rxn32366
1-(9Z,12Z,15Z-octadecatrienoyl)-2-(7Z-hexadecenoyl)-3-O-beta-D-galactosyl-sn-glycerol [inside] <=> 1-(9Z,12Z,15Z-octadecatrienoyl)-2-(7Z-hexadecenoyl)-3-O-beta-D-galactosyl-sn-glycerol [outside]
  -, rxn32373
1-(9Z,12Z,15Z-octadecatrienoyl)-2-(7Z-hexadecenoyl)-3-O-beta-D-galactosyl-sn-glycerol [inside] <=> 1-(9Z,12Z,15Z-octadecatrienoyl)-2-(7Z-hexadecenoyl)-3-O-beta-D-galactosyl-sn-glycerol [outside]
  -, rxn32374; obsolete duplicate of rxn32373
hexadecanoyl-acp [inside] <=> hexadecanoyl-acp [outside]
  -, rxn32377; BiGG UAcyl_8_1; also called Acyl-[acyl-carrier-protein] transporter; obsolete duplicate of rxn13157
GDP-L-galactose [inside] <=> GDP-L-galactose [outside]
  -, rxn32379; obsolete duplicate of rxn29905, rxn38777
2-Polyprenyl-6-methoxyphenol [inside] <=> 2-Polyprenyl-6-methoxyphenol [outside]
  -, rxn32392
CMP [inside] <=> CMP [outside]
  -, rxn32402; BiGG CMPtex, CMPtm, U121; also called CMP transport via diffusion; CMP transport, diffusion; Transport of CMP; obsolete duplicate of rxn08236, rxn09776, rxn29324, rxn34359
2,4,6-Trihydroxybenzophenone [inside] <=> 2,4,6-Trihydroxybenzophenone [outside]
  -, rxn32403
2,4,6-Trihydroxybenzophenone [inside] <=> 2,4,6-Trihydroxybenzophenone [outside]
  -, rxn32405; obsolete duplicate of rxn32403, rxn32407, rxn32408
2,4,6-Trihydroxybenzophenone [inside] <=> 2,4,6-Trihydroxybenzophenone [outside]
  -, rxn32407; obsolete duplicate of rxn32403, rxn32405, rxn32408
2,4,6-Trihydroxybenzophenone [inside] <=> 2,4,6-Trihydroxybenzophenone [outside]
  -, rxn32408; obsolete duplicate of rxn32403, rxn32405, rxn32407
1,2-Diacyl-sn-glycerol [inside] <=> 1,2-Diacyl-sn-glycerol [outside]
  -, rxn32410
1,2-Diacyl-sn-glycerol [inside] <=> 1,2-Diacyl-sn-glycerol [outside]
  -, rxn32412; obsolete duplicate of rxn32410, rxn32414
1,2-Diacyl-sn-glycerol [inside] <=> 1,2-Diacyl-sn-glycerol [outside]
  -, rxn32414; obsolete duplicate of rxn32410, rxn32412
alpha-D-Glucose [inside] <=> alpha-D-Glucose [outside]
  -, rxn32420; obsolete duplicate of rxn28570, rxn31162
Xylose [inside] <=> Xylose [outside]
  -, rxn32426; BiGG U170, XYLt, XYLtex; also called D-xylose reversible transport; D-xylose transport via diffusion; Transport of D-xylose; obsolete duplicate of rxn09385, rxn09650, rxn32428
Xylose [inside] <=> Xylose [outside]
  -, rxn32428; BiGG U170, XYLt, XYLtex; also called D-xylose reversible transport; D-xylose transport via diffusion; Transport of D-xylose; obsolete duplicate of rxn09385, rxn09650, rxn32426
1,2-Dihydronaphthalene-1,2-diol [inside] <=> 1,2-Dihydronaphthalene-1,2-diol [outside]
  -, rxn32429
trdrd [inside] <=> trdrd [outside]
  -, rxn32433; BiGG TRDRDtp; also called reduced thioredoxin transport via diffusion; obsolete duplicate of rxn13407
Glycerate [inside] <=> Glycerate [outside]
  -, rxn32435; dG'0 0.0 +/- 0.9 kcal/mol (Group contribution); MetaCyc TRANS-RXN0-523; BiGG GLYCAtex, GLYCRt; also called D-glycerate transport via diffusion; Glyceric acid transporter; Transport of D-glycerate; obsolete duplicate of rxn08645, rxn30485, rxn31179, rxn31197
Acrylate [inside] <=> Acrylate [outside]
  -, rxn32437
Oxidized-hemoproteins [inside] <=> Oxidized-hemoproteins [outside]
  -, rxn32439
Methylmalonate [inside] <=> Methylmalonate [outside]
  -, rxn32445; dG'0 0.0 +/- 0.8 kcal/mol (Group contribution)
GDP-mannose [inside] <=> GDP-mannose [outside]
  -, rxn32449; obsolete duplicate of rxn29906, rxn32454
Nicotinamide [inside] <=> Nicotinamide [outside]
  -, rxn32452; BiGG NCAMUP, NCAMt; also called Nicotinamide acid uptake; Nicotinamide transport; obsolete duplicate of rxn10867, rxn32456
GDP-mannose [inside] <=> GDP-mannose [outside]
  TRANS-RXNBWI-115630.cg.maizeexp.GDP-MANNOSE_GDP-MANNOSE, rxn32454; obsolete duplicate of rxn29906, rxn32449
Palmitoyl-CoA [inside] <=> Palmitoyl-CoA [outside]
  -, rxn32455; also called R_Intracellular_Palmitoyl_CoA_transport; palmitoyl-CoA transport; obsolete duplicate of rxn31566, rxn32458, rxn34398
Nicotinamide [inside] <=> Nicotinamide [outside]
  -, rxn32456; BiGG NCAMUP, NCAMt; also called Nicotinamide acid uptake; Nicotinamide transport; obsolete duplicate of rxn10867, rxn32452
Palmitoyl-CoA [inside] <=> Palmitoyl-CoA [outside]
  -, rxn32458; also called R_Intracellular_Palmitoyl_CoA_transport; palmitoyl-CoA transport; obsolete duplicate of rxn31566, rxn32455, rxn34398
Methylmalonate [inside] <=> Methylmalonate [outside]
  -, rxn32464; dG'0 0.0 +/- 0.8 kcal/mol (Group contribution); obsolete duplicate of rxn32445
SHCHC [inside] <=> SHCHC [outside]
  -, rxn32465
trans-lycopene [inside] <=> trans-lycopene [outside]
  -, rxn32472
3-Hydroxybenzoate [inside] <=> 3-Hydroxybenzoate [outside]
  -, rxn32474
3-Hydroxybenzoate [inside] <=> 3-Hydroxybenzoate [outside]
  -, rxn32475; obsolete duplicate of rxn32474
C25-Allenic-apo-aldehyde [inside] <=> C25-Allenic-apo-aldehyde [outside]
  -, rxn32476
MTTL [inside] <=> MTTL [outside]
  -, rxn32480; BiGG CH4St; also called Methanethiol Transport; obsolete duplicate of rxn10470
L-Lyxulose [inside] <=> L-Lyxulose [outside]
  -, rxn32482; BiGG XYLUtex; also called L-xylulose transport via diffusion; obsolete duplicate of rxn09387, rxn29479
S-Adenosyl-homocysteine [inside] <=> S-Adenosyl-homocysteine [outside]
  -, rxn32485; BiGG AHCYStm, U150; also called S-Adenosylhomocysteine transport; S-adenosyl-L-homocysteine reversible transport; S-adenosyl-L-homocysteine transport; Transport of S-adenosyl-L-homocysteine; obsolete duplicate of rxn09785, rxn09828, rxn34469
(22R,23R)-22,23-Dihydroxy-campest-4-en-3-one [inside] <=> (22R,23R)-22,23-Dihydroxy-campest-4-en-3-one [outside]
  -, rxn32489
(22R,23R)-22,23-Dihydroxy-campest-4-en-3-one [inside] <=> (22R,23R)-22,23-Dihydroxy-campest-4-en-3-one [outside]
  -, rxn32493; obsolete duplicate of rxn32489
5-Formyluracil [inside] <=> 5-Formyluracil [outside]
  -, rxn32495
IAA methyl ester [inside] <=> IAA methyl ester [outside]
  -, rxn32498
Cyanate [inside] <=> Cyanate [outside]
  -, rxn32499; MetaCyc TRANS-RXN-14; BiGG CYNTtex; also called Cyanate transport via diffusion; TRANS-RXN-14.cp; obsolete duplicate of rxn08279, rxn29056
L-Glutamate [outside] + L-Proline [inside] <=> L-Glutamate [inside] + L-Proline [outside]
  -, rxn32502
3-Oxopropanoate [inside] <=> 3-Oxopropanoate [outside]
  -, rxn32503; dG'0 0.0 +/- 0.6 kcal/mol (Group contribution)
Ferulaldehyde [inside] <=> Ferulaldehyde [outside]
  -, rxn32505
3-Oxopropanoate [inside] <=> 3-Oxopropanoate [outside]
  -, rxn32507; dG'0 0.0 +/- 0.6 kcal/mol (Group contribution); obsolete duplicate of rxn32503
(S)-2-Acetolactate [inside] <=> (S)-2-Acetolactate [outside]
  -, rxn32510; dG'0 0.0 +/- 1.3 kcal/mol (Group contribution)
Succinate [inside] <=> Succinate [outside]
  -, rxn32514; dG'0 0.0 +/- 0.8 kcal/mol (Group contribution); BiGG SUCCtex; also called EX_succ_e; JM_Cre_731; SucEquiv; succinate transport via diffusion; obsolete duplicate of rxn09271, rxn10952, rxn31086, rxn31199, rxn34091
Liquiritigenin [inside] <=> Liquiritigenin [outside]
  -, rxn32518
Oleoyl-CoA [inside] <=> Oleoyl-CoA [outside]
  -, rxn32522; Rhea 45956, 45957, 45958, 45959
Oleoyl-CoA [inside] <=> Oleoyl-CoA [outside]
  -, rxn32525; Rhea 45956, 45957, 45958, 45959; obsolete duplicate of rxn32522, rxn32526
Oleoyl-CoA [inside] <=> Oleoyl-CoA [outside]
  -, rxn32526; Rhea 45956, 45957, 45958, 45959; obsolete duplicate of rxn32522, rxn32525
Sedoheptulose7-phosphate [inside] <=> Sedoheptulose7-phosphate [outside]
  -, rxn32530
Sphinganine 1-phosphate [inside] <=> Sphinganine 1-phosphate [outside]
  -, rxn32535; BiGG SPH1Pter; Rhea 38671, 38672, 38673, 38674; also called sphinganine 1-phosphate transport; obsolete duplicate of rxn13396
Plasmenylethanolamine [inside] <=> Plasmenylethanolamine [outside]
  -, rxn32537
Plasmenylethanolamine [inside] <=> Plasmenylethanolamine [outside]
  -, rxn32538; obsolete duplicate of rxn32537, rxn32539
Plasmenylethanolamine [inside] <=> Plasmenylethanolamine [outside]
  -, rxn32539; obsolete duplicate of rxn32537, rxn32538
Phosphopantetheine [inside] <=> Phosphopantetheine [outside]
  -, rxn32546; BiGG PAN4Ptm, U143; also called Transport of pantetheine 4'-phosphate; panthetheine 4'-phosphate reversible transport; obsolete duplicate of rxn09729
Lecithin [inside] <=> Lecithin [outside]
  -, rxn32547
Lecithin [inside] <=> Lecithin [outside]
  -, rxn32548; obsolete duplicate of rxn32547, rxn32551
Lecithin [inside] <=> Lecithin [outside]
  -, rxn32551; obsolete duplicate of rxn32547, rxn32548
2-Phospho-D-glycerate [inside] <=> 2-Phospho-D-glycerate [outside]
  -, rxn32552; dG'0 0.0 +/- 0.8 kcal/mol (Group contribution); also called PPT2; triose phosphate/phosphate translocator, putative; glycerate transport; obsolete duplicate of rxn31165, rxn34476
TPP [outside] <=> TPP [inside]
  thiamine diphosphate transport (Plastidial membrane), rxn32561; BiGG THMPPt2m, TPC1; also called thiamin diphosphate transport; thiamine diphosphate transport; thiamine pyrophosphate carrier 1; obsolete duplicate of rxn13096, rxn32566, rxn38725, rxn38805
1-(9Z-octadecenoyl)-2-(7Z,10Z,13Z-hexadecatrienoyl)-3-O-beta-D-galactosyl-sn-glycerol [inside] <=> 1-(9Z-octadecenoyl)-2-(7Z,10Z,13Z-hexadecatrienoyl)-3-O-beta-D-galactosyl-sn-glycerol [outside]
  -, rxn32563
Propionyl-CoA [inside] <=> Propionyl-CoA [outside]
  -, rxn32564; also called propanoyl-CoA transport
1-(9Z-octadecenoyl)-2-(7Z,10Z,13Z-hexadecatrienoyl)-3-O-beta-D-galactosyl-sn-glycerol [inside] <=> 1-(9Z-octadecenoyl)-2-(7Z,10Z,13Z-hexadecatrienoyl)-3-O-beta-D-galactosyl-sn-glycerol [outside]
  -, rxn32565; obsolete duplicate of rxn32563
TPP [inside] <=> TPP [outside]
  -, rxn32566; BiGG THMPPt2m, TPC1; also called thiamin diphosphate transport; thiamine diphosphate transport; thiamine pyrophosphate carrier 1; obsolete duplicate of rxn13096, rxn32561, rxn38725, rxn38805
Propionyl-CoA [inside] <=> Propionyl-CoA [outside]
  -, rxn32568; also called propanoyl-CoA transport; obsolete duplicate of rxn32564, rxn34399, rxn34525
NADH [inside] <=> NADH [outside]
  -, rxn32574; also called TRANS-RXNAVI-26920.ce; obsolete duplicate of rxn29785, rxn32575, rxn32576, rxn32577, rxn32582, rxn32584
NADH [inside] <=> NADH [outside]
  -, rxn32575; also called TRANS-RXNAVI-26920.ce; obsolete duplicate of rxn29785, rxn32574, rxn32576, rxn32577, rxn32582, rxn32584
NADH [inside] <=> NADH [outside]
  -, rxn32576; also called TRANS-RXNAVI-26920.ce; obsolete duplicate of rxn29785, rxn32574, rxn32575, rxn32577, rxn32582, rxn32584
NADH [inside] <=> NADH [outside]
  -, rxn32577; also called TRANS-RXNAVI-26920.ce; obsolete duplicate of rxn29785, rxn32574, rxn32575, rxn32576, rxn32582, rxn32584
S-Adenosyl-L-methionine [inside] <=> S-Adenosyl-L-methionine [outside]
  -, rxn32578; BiGG AMETtm, U149; also called S-Adenosyl-L-methionine transport; S-adenosyl-L-methionine transport; TRANS-RXNBWI-115551.cd; TRANS-RXNBWI-115551.ce; obsolete duplicate of rxn09784, rxn09826, rxn29883, rxn32583, rxn34146, rxn34470
5,7,22,24(28)-Ergostatetraenol [inside] <=> 5,7,22,24(28)-Ergostatetraenol [outside]
  -, rxn32579; BiGG AUS1_8, ERGTETROLter; also called ATP-dependent permease AUS1; Ergosta-5,6,22,24,(28)-tetraen-3beta-ol transport; obsolete duplicate of rxn09645, rxn12865
NADH [inside] <=> NADH [outside]
  -, rxn32582; also called TRANS-RXNAVI-26920.ce; obsolete duplicate of rxn29785, rxn32574, rxn32575, rxn32576, rxn32577, rxn32584
S-Adenosyl-L-methionine [inside] <=> S-Adenosyl-L-methionine [outside]
  -, rxn32583; BiGG AMETtm, U149; also called S-Adenosyl-L-methionine transport; S-adenosyl-L-methionine transport; TRANS-RXNBWI-115551.cd; TRANS-RXNBWI-115551.ce; obsolete duplicate of rxn09784, rxn09826, rxn29883, rxn32578, rxn34146, rxn34470
NADH [inside] <=> NADH [outside]
  -, rxn32584; also called TRANS-RXNAVI-26920.ce; obsolete duplicate of rxn29785, rxn32574, rxn32575, rxn32576, rxn32577, rxn32582
Chorismate [inside] <=> Chorismate [outside]
  -, rxn32592
trans-Zeatin riboside [inside] <=> trans-Zeatin riboside [outside]
  -, rxn32602
trans-Zeatin riboside [inside] <=> trans-Zeatin riboside [outside]
  -, rxn32603; obsolete duplicate of rxn32602
Xylitol [inside] <=> Xylitol [outside]
  -, rxn32606; MetaCyc RXN3O-9904; BiGG XYLTt; also called Xylitol transport via passive diffusion; xylitol uniport; obsolete duplicate of rxn09651
5-Hydroxy-2-oxo-4-ureido-2,5-dihydro-1H-imidazole-5-carboxylate [inside] <=> 5-Hydroxy-2-oxo-4-ureido-2,5-dihydro-1H-imidazole-5-carboxylate [outside]
  -, rxn32610
5-Hydroxy-2-oxo-4-ureido-2,5-dihydro-1H-imidazole-5-carboxylate [inside] <=> 5-Hydroxy-2-oxo-4-ureido-2,5-dihydro-1H-imidazole-5-carboxylate [outside]
  -, rxn32613; obsolete duplicate of rxn32610
3-Oxohexanoyl-CoA [inside] <=> 3-Oxohexanoyl-CoA [outside]
  -, rxn32618
3-Oxohexanoyl-CoA [inside] <=> 3-Oxohexanoyl-CoA [outside]
  -, rxn32626; obsolete duplicate of rxn32618
Reduced-hemoproteins [inside] <=> Reduced-hemoproteins [outside]
  -, rxn32627
5-Formyltetrahydrofolate [inside] <=> 5-Formyltetrahydrofolate [outside]
  -, rxn32628
5-Formyltetrahydrofolate [inside] <=> 5-Formyltetrahydrofolate [outside]
  -, rxn32629; obsolete duplicate of rxn32628
H2S2O3 [inside] <=> H2S2O3 [outside]
  -, rxn32632; MetaCyc TRANS-RXN-496; BiGG TSULtex; Rhea 32807, 32808, 32809, 32810; also called thiosulfate transport via diffusion; obsolete duplicate of rxn09330, rxn29734, rxn38730
Lauroyl-CoA [inside] <=> Lauroyl-CoA [outside]
  -, rxn32638; also called R_Intracellular_Lauroyl_CoA_transport; obsolete duplicate of rxn31603
Protein C-terminal S-farnesyl-L-cysteine methyl ester [inside] <=> Protein C-terminal S-farnesyl-L-cysteine methyl ester [outside]
  -, rxn32639
FADH2 [inside] <=> FADH2 [outside]
  -, rxn32642; also called R_Intracellular_FADH2_transport; obsolete duplicate of rxn31570, rxn32646, rxn32648
FADH2 [inside] <=> FADH2 [outside]
  -, rxn32646; also called R_Intracellular_FADH2_transport; obsolete duplicate of rxn31570, rxn32642, rxn32648
FADH2 [inside] <=> FADH2 [outside]
  -, rxn32648; also called R_Intracellular_FADH2_transport; obsolete duplicate of rxn31570, rxn32642, rxn32646
Caffeyl aldehyde [inside] <=> Caffeyl aldehyde [outside]
  -, rxn32650
Caffeyl aldehyde [inside] <=> Caffeyl aldehyde [outside]
  -, rxn32651; obsolete duplicate of rxn32650
ABEE [inside] <=> ABEE [outside]
  -, rxn32655; BiGG 4ABZt, 4ABZtm; also called 4-Aminobenzoate transport via diffusion; obsolete duplicate of rxn09794, rxn13206
3-phosphoadenylylsulfate [inside] <=> 3-phosphoadenylylsulfate [outside]
  -, rxn32662
Glucarate [inside] <=> Glucarate [outside]
  -, rxn32663; MetaCyc TRANS-RXN0-204; Rhea 28474, 28475, 28476, 28477; also called TRANS-RXN0-204.cp; Transport of D-glucarate; obsolete duplicate of rxn29111
5-O--1-Carboxyvinyl-3-phosphoshikimate [inside] <=> 5-O--1-Carboxyvinyl-3-phosphoshikimate [outside]
  -, rxn32664
3-phosphoadenylylsulfate [inside] <=> 3-phosphoadenylylsulfate [outside]
  -, rxn32666; obsolete duplicate of rxn32662
Linoleoyl-CoA [inside] <=> Linoleoyl-CoA [outside]
  -, rxn32669
Linoleoyl-CoA [inside] <=> Linoleoyl-CoA [outside]
  -, rxn32670; obsolete duplicate of rxn32669, rxn32677
Linoleoyl-CoA [inside] <=> Linoleoyl-CoA [outside]
  -, rxn32677; obsolete duplicate of rxn32669, rxn32670
Oxidized-Ferroproteins [inside] <=> Oxidized-Ferroproteins [outside]
  -, rxn32681
LACT [inside] <=> LACT [outside]
  -, rxn32685; BiGG LCTStex; also called Lactose transport via diffusion; obsolete duplicate of rxn08780, rxn28585
Methacrylyl-CoA [inside] <=> Methacrylyl-CoA [outside]
  -, rxn32689
OPC8-3-ketoacyl-CoA [inside] <=> OPC8-3-ketoacyl-CoA [outside]
  -, rxn32691
OPC8-3-ketoacyl-CoA [inside] <=> OPC8-3-ketoacyl-CoA [outside]
  -, rxn32693; obsolete duplicate of rxn32691
Methacrylyl-CoA [inside] <=> Methacrylyl-CoA [outside]
  -, rxn32695; obsolete duplicate of rxn32689
UDP-galactose [inside] <=> UDP-galactose [outside]
  -, rxn32697; BiGG UDPGALt2g, UDPGALtex; also called UDPgalactose transport; UDPgalactose transport via diffusion; obsolete duplicate of rxn09349, rxn13413, rxn29910, rxn32699, rxn32705
UDP-galactose [inside] <=> UDP-galactose [outside]
  -, rxn32699; BiGG UDPGALt2g, UDPGALtex; also called UDPgalactose transport; UDPgalactose transport via diffusion; obsolete duplicate of rxn09349, rxn13413, rxn29910, rxn32697, rxn32705
Fecosterol [inside] <=> Fecosterol [outside]
  -, rxn32701; BiGG AUS1_5, FECOSTt; also called ATP-dependent permease AUS1; obsolete duplicate of rxn12862
UDP-galactose [inside] <=> UDP-galactose [outside]
  -, rxn32705; BiGG UDPGALt2g, UDPGALtex; also called UDPgalactose transport; UDPgalactose transport via diffusion; obsolete duplicate of rxn09349, rxn13413, rxn29910, rxn32697, rxn32699
GDP-L-fucose [inside] <=> GDP-L-fucose [outside]
  -, rxn32707
6-phospho-D-glucono-1-5-lactone [inside] <=> 6-phospho-D-glucono-1-5-lactone [outside]
  -, rxn32712; BiGG 6PGLter; also called 6-phospho-D-glucono-1,5-lactone transport via diffusion; obsolete duplicate of rxn09648
O2 [inside] <=> O2 [outside]
  -, rxn32715; dG'0 0.0 +/- 0.0 kcal/mol (Group contribution); MetaCyc TRANS-RXN0-474; BiGG O2t, O2t5i, O2ter, O2tex, O2tm, O2tpp; also called EX_o2_e; O2 transport; O2 transport (diffusion); O2 transport in via diffusion; obsolete duplicate of rxn05468, rxn09031, rxn09032, rxn09641, rxn09734, rxn31180, rxn31196, rxn32722, rxn34182, rxn34543
Xanthoxin [inside] <=> Xanthoxin [outside]
  -, rxn32716
Geranylgeranyl diphosphate [inside] <=> Geranylgeranyl diphosphate [outside]
  -, rxn32719
Geranylgeranyl diphosphate [inside] <=> Geranylgeranyl diphosphate [outside]
  -, rxn32721; obsolete duplicate of rxn32719
O2 [inside] <=> O2 [outside]
  -, rxn32722; dG'0 0.0 +/- 0.0 kcal/mol (Group contribution); MetaCyc TRANS-RXN0-474; BiGG O2t, O2t5i, O2ter, O2tex, O2tm, O2tpp; also called EX_o2_e; O2 transport; O2 transport (diffusion); O2 transport in via diffusion; obsolete duplicate of rxn05468, rxn09031, rxn09032, rxn09641, rxn09734, rxn31180, rxn31196, rxn32715, rxn34182, rxn34543
L-Cysteine [inside] <=> L-Cysteine [outside]
  -, rxn32728; MetaCyc RXN0-1924; BiGG CYStex, CYStpp; Rhea 29655, 29656, 29657, 29658; also called EX_cys_L_e; L-cysteine export; L-cysteine export via facilitated transport; L-cysteine transport via diffusion; obsolete duplicate of rxn08284, rxn08286, rxn10998, rxn34361